D-Hiv-D-Val-L-Lac-L-Val-[thioesterase domain] (cpd48980) in ModelSEED biochemistry

formula C21H36N3O8R2, charge 1; SMILES *[NH2+][C@@H](COC(=O)[C@@H](NC(=O)[C@H](C)OC(=O)[C@H](NC(=O)[C@H](O)C(C)C)C(C)C)C(C)C)C(*)=O

Synonyms: (2R)-2-hydroxy-3-methylbutanoyl-D-valyl-L-lactyl-L-valyl-[thioesterase domain]; valinomycin tetradepsipeptide-[thioesterase domain]

MetaCyc Valinomycin-Tetradepsipeptide-TE-Domain

Formed in:
- D-Hiv-D-Val-L-Lac-L-Val-[valyl-carrier protein] + a terminal thioesterase domain <=> a holo-[valyl-carrier protein] + D-Hiv-D-Val-L-Lac-L-Val-[thioesterase domain] (rxn58206)
Consumed in:
- 2 D-Hiv-D-Val-L-Lac-L-Val-[valyl-carrier protein] + D-Hiv-D-Val-L-Lac-L-Val-[thioesterase domain] <=> 2 a holo-[valyl-carrier protein] + (D-Hiv-D-Val-L-Lac-L-Val)3-[thioesterase domain] (rxn57590)